Pathway figure: Integrated Analysis Reveals S100a8/a9 Regulates Autophagy and Apoptosis through the MAPK and PI3K-AKT Signaling Pathway in the Early Stage of Myocardial Infarction
Paper: Integrated Analysis Reveals S100a8/a9 Regulates Autophagy and Apoptosis through the MAPK and PI3K-AKT Signaling Pathway in the Early Stage of Myocardial Infarction. Weijue Yi, et al. Cells. 2022 Jun;11(12):1911. PMC9221389, F9
Possible Homo sapiens genes, matched automatically to the figure's text: MYD88, TIRAP, CASP9, RHO, MAP3K1, GIP
Possible Mus musculus genes, matched automatically to the figure's text: Myd88, Tirap, Bc1, Casp9, Rho, Map3k1, Gip, Ie

Caption: Possible mechanism diagram of S100a8/a9 regulating autophagy and apoptosis in the early stage of MI. (A) Neutrophils transfer to the injured area of MI and release S100a8/a9. Part of S100a8/a9 returns to neutrophils to regulate gene expression (B), and the other part enters cardiomyocytes to regulate cell death (C).
